Curated chemical-gene interactions, Comparative Toxicogenomics Database
Organism: Canis lupus familiaris

The compound results in decreased activity of protein alternative form:
- PTGS1 (PMID 12242329)

Interactions in context:
- CYP2C19 protein results in increased hydroxylation of the compound (PMID 15677349)
- CYP2C9 protein affects the metabolism of the compound (PMID 15801540)

Compound: Diclofenac (MeSH D004008)
